Caption: The genes related to the enterobactin biosynthesis pathway were confirmed to be elevated. Genes associated with the enterobactin biosynthesis pathway, entCEBA, entD, and entF, were confirmed to have increased from the second day of antibiotic pressure passages and remained elevated until the final passages
Paper: Delineating molecular mechanisms on the acquisition of in
vitro-adapted colistin-resistant Klebsiella
pneumoniae by transcriptomic analysis. Su Min Kyung, et al. Microbiol Spectr. 2025 Dec;13(12). PMC12671167, F8
Pathway figure: Genes related to the enterobactin biosynthesis pathway were confirmed to be elevated
